Pathway figure: The carotenoid biosynthetic pathway in wheat
Paper: Enrichment of provitamin A content in wheat (Triticum aestivum L.) by introduction of the bacterial carotenoid biosynthetic genes CrtB and CrtI . Cheng Wang, et al. J Exp Bot. 2014 Jun;65(9):2545-2556. PMC4036513, F1

Caption: The carotenoid biosynthetic pathway in wheat. PSY, phytoene synthase; PDS, phytoene desaturase; ZDS, ζ-carotene desaturase; ZISO, ζ-carotene isomerase; CrtISO, carotenoid isomerase; LCYB, lycopene β-cyclase; LCYE, lycopene ε-cyclase; HYD, carotenoid β-hydroxylases (non-haem di-iron type); CYP, carotenoid ε-hydroxylase (cytochrome P450 type); CrtB, bacterial homologue of PSY; CrtI, bacterial homologue of PDS, ZDS, and CrtISO.
